firefly oxyluciferin-dioxetanone (cpd35190) in ModelSEED biochemistry

formula C11H6N2O4S2, charge 0, mass 294.299; SMILES O=C1OOC12CSC(c1nc3ccc(O)cc3s1)=N2; InChIKey SGSVGKXZUSJOKI-UHFFFAOYSA-N

MetaCyc CPD-20239

Formed in:
- O2 + (D-firefly luciferyl)adenylate <=> AMP + H+ + hn + firefly oxyluciferin-dioxetanone (rxn43288)
Consumed in:
- firefly oxyluciferin-dioxetanone => CO2 + H+ + Oxidized Photinus luciferin (rxn47114)